Pathway: L-arginine biosynthesis
Organism: Frankia casuarinae (strain DSM 45818 / CECT 9043 / HFP020203 / CcI3)

Class: Amino-acid biosynthesis

Sub-pathway: L-arginine from L-ornithine and carbamoyl phosphate
Step 2 of 3: Argininosuccinate synthase, gene argG (Francci3_3169), UniProt Q2J866, EC 6.3.4.5
  L-citrulline + L-aspartate + ATP = 2-(N(omega)-L-arginino)succinate + AMP + diphosphate + H(+) [RHEA:10932]
  Location: Cytoplasm
  Evidence for the pathway: by sequence model
Step 3 of 3: Argininosuccinate lyase, gene argH (Francci3_3168), UniProt Q2J867, EC 4.3.2.1
  2-(N(omega)-L-arginino)succinate = fumarate + L-arginine [RHEA:24020]
  Location: Cytoplasm
  Evidence for the pathway: by sequence model

Sub-pathway: N(2)-acetyl-L-ornithine from L-glutamate
Step 2 of 4: Acetylglutamate kinase, gene argB (Francci3_3173), UniProt Q2J862, EC 2.7.2.8
  N-acetyl-L-glutamate + ATP = N-acetyl-L-glutamyl 5-phosphate + ADP [RHEA:14629]
  Location: Cytoplasm
  Evidence for the pathway: by sequence model
Step 3 of 4: N-acetyl-gamma-glutamyl-phosphate reductase, gene argC (Francci3_3175), UniProt Q2J860, EC 1.2.1.38
  N-acetyl-L-glutamate 5-semialdehyde + phosphate + NADP(+) = N-acetyl-L-glutamyl 5-phosphate + NADPH + H(+) [RHEA:21588]
  Location: Cytoplasm
  Evidence for the pathway: by sequence model
